MNXR199387: methoxylated aromatic compound--corrinoid protein Co-methyltransferase

Reaction: a [methyl-Co(III) methoxylated-aromatic-compound-specific corrinoid protein] (MNXM1561000) + salicylate (MNXM730078) = a [Co(I) methoxylated-aromatic-compound-specific corrinoid protein] (MNXM1562799) + H(+) (MNXM1) + 2-methoxybenzoate (MNXM65180)
Mass and charge balanced.
Compounds:
- a [methyl-Co(III) methoxylated-aromatic-compound-specific corrinoid protein] (MNXM1561000; metacycM:Methyl-MtoC-Proteins), C55H82CoN14O9*2, charge 1, SMILES [*]N[C@@H](CC1=CNC=[N+]1[Co-3]123(C)N4C5=C(C)C6=[N+]1C(=CC1=[N+]2C(=C(C)C2=[N+]3[C@@](C)([C@H]4[C@H](CC(N)=O)[C@@]5(C)CCC(=O)NC[C@@H](C)O)[C@@](C)(CC(N)=O)[C@@H]2CCC(N)=O)[C@@](C)(CC(N)=O)[C@@H]1CCC(N)=O)C(C)(C)[C@@H]6CCC(N)=O)C([*])=O
- salicylate (MNXM730078; chebi:30762), C7H5O3, charge -1, SMILES O=C([O-])C1=C(O)C=CC=C1
- a [Co(I) methoxylated-aromatic-compound-specific corrinoid protein] (MNXM1562799; metacycM:Co1-MtoC-Proteins), C54H79CoN14O9*2, charge 0, SMILES [*]N[C@@H](CC1=CNC=[N+]1[Co-4]123N4C5=C(C)C6=[N+]1C(=CC1=[N+]2C(=C(C)C2=[N+]3[C@@](C)([C@H]4[C@H](CC(N)=O)[C@@]5(C)CCC(=O)NC[C@@H](C)O)[C@@](C)(CC(N)=O)[C@@H]2CCC(N)=O)[C@@](C)(CC(N)=O)[C@@H]1CCC(N)=O)C(C)(C)[C@@H]6CCC(N)=O)C([*])=O
- H(+) (MNXM1; mnx:PROTON), H, charge 1, SMILES [H+]
- 2-methoxybenzoate (MNXM65180; chebi:59128), C8H7O3, charge -1, SMILES COC1=CC=CC=C1C(=O)[O-]
EC numbers: 2.1.1.382 (methoxylated aromatic compound--corrinoid protein Co-methyltransferase)

The same reaction in each source database:
- MetaCyc RXN-22562: 2-methoxybenzoate + a [Co(I) methoxylated-aromatic-compound-specific corrinoid protein] + H+ => salicylate + a [methyl-Co(III) methoxylated-aromatic-compound-specific corrinoid protein]
